Organism: Bartonella bacilliformis (strain ATCC 35685 / KC583 / Herrer 020/F12,63)

Sub-pathway: L-valine from pyruvate
Step 2 of 4: Ketol-acid reductoisomerase (NADP(+)), gene ilvC (BARBAKC583_0917), UniProt A1UT97, EC 1.1.1.86
  (2R)-2,3-dihydroxy-3-methylbutanoate + NADP(+) = (2S)-2-acetolactate + NADPH + H(+) [RHEA:22068]
  (2R,3R)-2,3-dihydroxy-3-methylpentanoate + NADP(+) = (S)-2-ethyl-2-hydroxy-3-oxobutanoate + NADPH + H(+) [RHEA:13493]
  Cofactors: Mg(2+)
  Function: Involved in the biosynthesis of branched-chain amino acids (BCAA). Catalyzes an alkyl-migration followed by a ketol-acid reduction of (S)-2-acetolactate (S2AL) to yield (R)-2,3-dihydroxy-isovalerate. In the isomerase reaction, S2AL is rearranged via a Mg-dependent methyl migration to produce 3-hydroxy-3-methyl-2-ketobutyrate (HMKB). In the reductase reaction, this 2-ketoacid undergoes a metal-dependent reduction by NADPH to yield (R)-2,3-dihydroxy-isovalerate.
  Evidence for the pathway: by sequence model

Pathway: L-valine biosynthesis (amino-acid biosynthesis) in Bartonella bacilliformis (strain ATCC 35685 / KC583 / Herrer 020/F12,63).
